Pathway figure: Signal transduction pathway regulating seasonal reproduction in birds
Paper: Universality and diversity in the signal transduction pathway that regulates seasonal reproduction in vertebrates. Yusuke Nakane, et al. Front Neurosci. 2014;8:115. PMC4033074, F1

Caption: Signal transduction pathway regulating seasonal reproduction in birds. Light information received by deep brain photoreceptors is transmitted to the pars tuberalis (PT) of the pituitary gland, a regulatory hub for seasonal reproduction. Long day-induced thyrotropin (TSH) in the PT acts on ependymal cells to induce a thyroid hormone-activating enzyme, DIO2. The bioactive thyroid hormone, T3 is converted by DIO2 from the prohormone, T4. T3 regulates seasonal morphological changes in GnRH nerve terminals and glial processes, thereby regulating or modulating GnRH secretion.
